Proteasomal Pup-dependent pathway in Saccharomonospora viridis (strain ATCC 15386 / DSM 43017 / JCM 3036 / CCUG 5913 / NBRC 12207 / NCIMB 9602 / P101) (Thermoactinomyces viridis)

Class: Protein degradation

Member: Proteasome-associated ATPase, gene arc (Svir_22080), UniProt C7MWW2
  Function: ATPase which is responsible for recognizing, binding, unfolding and translocation of pupylated proteins into the bacterial 20S proteasome core particle. May be essential for opening the gate of the 20S proteasome via an interaction with its C-terminus, thereby allowing substrate entry and access to the site of proteolysis. Thus, the C-termini of the proteasomal ATPase may function like a 'key in a lock' to induce gate opening and therefore regulate proteolysis.
  Evidence for the pathway: by sequence model
Member: Pup--protein ligase, gene pafA (Svir_21990), UniProt C7MWV3, EC 6.3.1.19
  ATP + [prokaryotic ubiquitin-like protein]-L-glutamate + [protein]-L-lysine = ADP + phosphate + N(6)-([prokaryotic ubiquitin-like protein]-gamma-L-glutamyl)-[protein]-L-lysine.
  Function: Catalyzes the covalent attachment of the prokaryotic ubiquitin-like protein modifier Pup to the proteasomal substrate proteins, thereby targeting them for proteasomal degradation. This tagging system is termed pupylation. The ligation reaction involves the side-chain carboxylate of the C-terminal glutamate of Pup and the side-chain amino group of a substrate lysine.
  Evidence for the pathway: by sequence model
Member: Proteasome subunit alpha, gene prcA (Svir_22020), UniProt C7MWV6
  Regulation: The formation of the proteasomal ATPase ARC-20S proteasome complex, likely via the docking of the C-termini of ARC into the intersubunit pockets in the alpha-rings, may trigger opening of the gate for substrate entry. Interconversion between the open-gate and close-gate conformations leads to a dynamic regulation of the 20S proteasome proteolysis activity.
  Location: Cytoplasm
  Function: Component of the proteasome core, a large protease complex with broad specificity involved in protein degradation.
  Evidence for the pathway: by sequence model
Member: Proteasome subunit beta, gene prcB (Svir_22030), UniProt C7MWV7, EC 3.4.25.1
  Cleavage of peptide bonds with very broad specificity.
  Regulation: The formation of the proteasomal ATPase ARC-20S proteasome complex, likely via the docking of the C-termini of ARC into the intersubunit pockets in the alpha-rings, may trigger opening of the gate for substrate entry. Interconversion between the open-gate and close-gate conformations leads to a dynamic regulation of the 20S proteasome proteolysis activity.
  Location: Cytoplasm
  Evidence for the pathway: by sequence model
